Pathway: (R)-pantothenate biosynthesis
Organism: Synechococcus sp. (strain CC9902)

Class: Cofactor biosynthesis

Sub-pathway: (R)-pantoate from 3-methyl-2-oxobutanoate
Step 1 of 2: 3-methyl-2-oxobutanoate hydroxymethyltransferase, gene panB (Syncc9902_1545), UniProt Q3AVB7, EC 2.1.2.11
  (6R)-5,10-methylene-5,6,7,8-tetrahydrofolate + 3-methyl-2-oxobutanoate + H2O = 2-dehydropantoate + (6S)-5,6,7,8-tetrahydrofolate [RHEA:11824]
  Cofactors: Mg(2+)
  Location: Cytoplasm
  Evidence for the pathway: by sequence model

Sub-pathway: (R)-pantothenate from (R)-pantoate and beta-alanine
Step 1 of 1: Bifunctional pantoate ligase/cytidylate kinase, gene panC/cmk (Syncc9902_1914), UniProt Q3AUV1, EC 6.3.2.1, 2.7.4.25
  (R)-pantoate + beta-alanine + ATP = (R)-pantothenate + AMP + diphosphate + H(+) [RHEA:10912]
  CMP + ATP = CDP + ADP [RHEA:11600]
  dCMP + ATP = dCDP + ADP [RHEA:25094]
  Location: Cytoplasm
  Function: Catalyzes the condensation of pantoate with beta-alanine in an ATP-dependent reaction via a pantoyl-adenylate intermediate.
  Function: Catalyzes the transfer of a phosphate group from ATP to either CMP or dCMP to form CDP or dCDP and ADP, respectively.
  Evidence for the pathway: by sequence model
